Compound: Katacalcin
KEGG compound C15876
Also called: Calcitonin carboxyl-terminal flanking peptide; Pdn-21

[Properties]
- Sequence: Asp Met Ser Ser Asp Leu Glu Arg Asp His Arg Pro His Val Ser Met Pro Gln Asn Ala Asn
- Type: Peptide
- Organism: Homo sapiens

[Classification]
- Bioactive peptides > Calcium-regulating peptides > Others

[Cross-references]
- CAS: 85916-47-8
- PubChem: 47205196
- NIKKAJI: J2.794.994K
